Reaction: delphinidin 3-O-beta-D-glucoside + 1-O-(4-hydroxy-3-methoxybenzoyl)-beta-D-glucose = Delphinidin 3,7-di-O-beta-D-glucoside + vanillate
Mass and charge balanced.
Compounds:
- delphinidin 3-O-beta-D-glucoside (MNXM1368204; chebi:144776), C21H20O12, charge 0, SMILES [O-]C1=C2C=C(O[C@@H]3O[C@H](CO)[C@@H](O)[C@H](O)[C@H]3O)C(C3=CC(O)=C(O)C(O)=C3)=[O+]C2=CC(O)=C1
- 1-O-(4-hydroxy-3-methoxybenzoyl)-beta-D-glucose (MNXM97184; chebi:71512), C14H18O9, charge 0, SMILES COC1=C(O)C=CC(C(=O)O[C@@H]2O[C@H](CO)[C@@H](O)[C@H](O)[C@H]2O)=C1
- Delphinidin 3,7-di-O-beta-D-glucoside (MNXM1368805; chebi:138864), C27H31O17, charge 1, SMILES OC[C@H]1O[C@@H](OC2=CC(O)=C3C=C(O[C@@H]4O[C@H](CO)[C@@H](O)[C@H](O)[C@H]4O)C(C4=CC(O)=C(O)C(O)=C4)=[O+]C3=C2)[C@H](O)[C@@H](O)[C@@H]1O
- vanillate (MNXM982; chebi:16632), C8H7O4, charge -1, SMILES COC1=C(O)C=CC(C(=O)[O-])=C1

The same reaction in each source database:
- KEGG: 1-O-Vanilloyl-beta-D-glucose + Delphinidin 3-O-glucoside <=> Vanillate + Delphinidin 3,7-di-O-beta-D-glucoside
- MetaCyc: delphinidin-3-O-beta-D-glucoside + 1-O-vanilloyl-beta-D-glucose => delphinidin 3,7-di O-beta-D-glucoside + vanillate

Names: 1-O-vanilloyl-beta-D-glucose:delphinidin-3-O-beta-D-glucoside 7-O-beta-D-glucosyltransferase; delphinidin 3-O-glucoside 7-O-glucosyltransferase (vanilloyl-glucose); cyanidin 3-O-glucoside 7-O-glucosyltransferase (acyl-glucose)
EC numbers: 2.4.1.300 (cyanidin 3-O-glucoside 7-O-glucosyltransferase (acyl-glucose))
Source identifiers: KEGG R10297, MetaCyc RXN-14442
MetaNetX MNXR196342
